Pathway: CTP biosynthesis via de novo pathway
Organism: Escherichia coli (strain ATCC 8739 / DSM 1576 / NBRC 3972 / NCIMB 8545 / WDCM 00012 / Crooks)

Class: Pyrimidine metabolism

Sub-pathway: CTP from UDP
Step 2 of 2: CTP synthase, gene pyrG (EcolC_0932), UniProt B1IU61, EC 6.3.4.2
  UTP + L-glutamine + ATP + H2O = CTP + L-glutamate + ADP + phosphate + 2 H(+) [RHEA:26426]
  L-glutamine + H2O = L-glutamate + NH4(+) [RHEA:15889]
  UTP + NH4(+) + ATP = CTP + ADP + phosphate + 2 H(+) [RHEA:16597]
  Regulation: Allosterically activated by GTP, when glutamine is the substrate; GTP has no effect on the reaction when ammonia is the substrate. The allosteric effector GTP functions by stabilizing the protein conformation that binds the tetrahedral intermediate(s) formed during glutamine hydrolysis. Inhibited by the product CTP, via allosteric rather than competitive inhibition.
  Evidence for the pathway: by sequence model
